Candidate Homo sapiens genes, from OCR of the figure and alias matching: ZUP1, ATP8A2, APRT, MFAP1, KRT19, APP, AAAS, AAA1, PSMA1, PSMA2, PSMA3, PSMA4, PSMA5, PSMA6, PSMA7, PSMA8, PSMB1, PSMB10, PSMB2, PSMB3, PSMB4, PSMB5, PSMB6, PSMB7, PSMB8, PSMB9, PSMC1, PSMC2, PSMC3, PSMC4, PSMC5, PSMC6, PSMD1, PSMD10, PSMD11, PSMD12, PSMD13, PSMD14, PSMD2, PSMD3, PSMD4, PSMD5, PSMD6, PSMD7, PSMD8, PSMD9, PSME1, PSME2, PSME3, PSMF1, SEM1, USP5

Caption: Ubiquitination processes. This system includes Ub, E1s, E2s, E3s, proteasome and DUBs. E1s utilize ATP hydrolysis to activate and recruit Ub molecules. Activated Ub binds to E2 by forming a thioester bond and interacts with E3. Finally, it covalently binds to the target protein mediated by E3. In addition, the ubiquitin linkage type determines the different fates and functions of target proteins: K63, K6, K27 and K33 are involved in numerous key biological processes, including signal transduction, DNA damage and mitochondrial homeostasis, while K48, K11 and K29 primarily participate substrate degradation by the 26s proteasome pathway. Ub, ubiquitin; ATP, adenosine triphosphate; DUBs, deubiquitinating enzymes
Paper: Effect of deubiquitinases in head and neck squamous cell carcinoma (Review). Jiahui Wang, et al. Oncol Lett. 2025 Jun;29(6). PMC12056481, F1
Pathway figure: Ubiquitination processes
